Receptor: Ephb2
Organism: Mus musculus
Protein name: Ephrin type-B receptor 2

Ligands in cell-cell communication lists:
- Efnb1 (Ephrin-B1): listed by Baccin 2020, Cain 2020, CellChatDB v2, CellTalkDB, ConnectomeDB2025, Ding 2016, LIANA mouse consensus, NicheNet v1, OmniPath ligrecextra, Skelly 2018, Yuzwa 2016; EPHB signalling; cell-cell contact; stimulation; membrane ligand; curators' verdict: not expressed; PMID 15114347, 28489485, 9233799, 22568954, 29059157, 24003208, 11114742, 9330863, 23331499, 8878483, 9576626
- Efnb2 (Ephrin-B2): listed by Baccin 2020, Cain 2020, CellChatDB v2, CellTalkDB, ConnectomeDB2025, Ding 2016, LIANA mouse consensus, NicheNet v1, OmniPath ligrecextra, Skelly 2018; EPHB signalling; cell-cell contact; stimulation; membrane ligand; curators' verdict: not expressed; PMID 15114347, 11780069, 18713744, 22568954, 24003208, 11114742, 33961781, 9330863, 23331499, 28719605, 9267020
- Efnb3 (Ephrin-B3): listed by Baccin 2020, Cain 2020, CellChatDB v2, CellTalkDB, ConnectomeDB2025, Ding 2016, LIANA mouse consensus, NicheNet v1, OmniPath ligrecextra, Skelly 2018; EPHB signalling; cell-cell contact; membrane ligand; curators' verdict: not expressed; PMID 15114347, 11114742, 20410461, 22568954, 24003208, 9330863
- Efna5 (Ephrin-A5): listed by Baccin 2020, Cain 2020, CellChatDB v2, CellTalkDB, ConnectomeDB2025, LIANA mouse consensus, NicheNet v1, OmniPath ligrecextra, Skelly 2018; EPHA signalling; cell-cell contact; inferred from the human pair; stimulation; membrane ligand; curators' verdict: not expressed; PMID 15107857, 15114347, 22568954, 24003208
- Mmp9 (Matrix metalloproteinase-9): listed by Baccin 2020, Cain 2020, CellTalkDB, LIANA mouse consensus, NicheNet v1, OmniPath ligrecextra, Skelly 2018; predicted; ecm ligand; curators' verdict: not expressed; PMID 18713744
- Vegfa (Vascular endothelial growth factor A, long form): listed by Baccin 2020, Cain 2020, LIANA mouse consensus, NicheNet v1, Skelly 2018, Yuzwa 2016; predicted; Cytokine; secreted ligand; curators' verdict: not expressed; PMID 17318185
- L1cam (Neural cell adhesion molecule L1): listed by Cain 2020, LIANA mouse consensus, NicheNet v1, Skelly 2018; predicted
- Efna1 (Ephrin-A1): listed by ConnectomeDB2025, NicheNet v1; predicted; PMID 22568954
- Efna2 (Ephrin-A2): listed by ConnectomeDB2025, NicheNet v1; predicted; PMID 22568954
- Efna3 (Ephrin-A3): listed by ConnectomeDB2025, NicheNet v1; inferred from the human pair; predicted; PMID 22568954
- Efna4 (Ephrin-A4): listed by ConnectomeDB2025, NicheNet v1; predicted; PMID 22568954
- B7ZCD3: listed by OmniPath ligrecextra; PMID 32196115, 22579729
- EFNB4: listed by Yuzwa 2016
- Ephb2 (Ephrin type-B receptor 2): listed by ConnectomeDB2025; inferred from the human pair; PMID 28747399
- Ephb6 (Ephrin type-B receptor 6): listed by ConnectomeDB2025; inferred from the human pair; PMID 21737611
- Psen1 (Presenilin-1): listed by CellTalkDB; PMID 17428795